Complex: CENPS-CENPT-CENPW-CENPX complex
Species: Homo sapiens
Database: CORUM
Synonyms: CENP-T-W-S-X complex
Functions: DNA binding; chromosome segregation; kinetochore assembly
Cell line: HeLa cells
Purification: molecular sieving
Reference: PMID 22304917

Subunits (4):
- CENPS (centromere protein S): Centromere protein S
- CENPT (centromere protein T): Centromere protein T
- CENPW (centromere protein W): Centromere protein W
- CENPX (centromere protein X): Centromere protein X
